MNXR206179: reaction in the MetaNetX namespace

Reaction: Phenobarbital O-Glucuronide [side 1] = Phenobarbital O-Glucuronide [side 2]
Mass and charge balanced. Transport between compartments.
Compounds:
- Phenobarbital O-Glucuronide (MNXM1560692; vmhM:oh_pbl_glc), C18H18N2O10, charge -2, SMILES CCC1(C2=CC=C(OC3O[C@H](C(=O)[O-])[C@@H](O)[C@H](O)[C@H]3O)C=C2)C([O-])=NC(=O)N=C1O

The same reaction in each source database:
- VMH OH_PBL_GLCt: Phenobarbital O-Glucuronide [extracellular] => Phenobarbital O-Glucuronide [cytosol]
- VMH OH_PBL_GLCtex: Phenobarbital O-Glucuronide [extracellular] => Phenobarbital O-Glucuronide [periplasm]
